Organism: Homo sapiens
Source: PhosphoSitePlus kinase-substrate dataset
Notation: residue and position, then seven residues on each side, with modifiable residues in lower case

Substrates (5):
- AKTIP (AKT interacting protein): S237 IEDPYAIsFSPWNPS (in vivo and in vitro); T22 RsEGEEKtLtGDVKt (in vivo and in vitro)
- H3C1 (H3 clustered histone 1): S10 tkQtArkstGGkAPr in Histone (in vivo and in vitro)
- MAPKAPK5 (MAPK activated protein kinase 5): S160 NLLFKDNsLDAPVkL in Pkinase (in vitro); S354 VsLKPLHsVNNPILR (in vivo and in vitro); S386 HENGAEDsNVALEKL (in vitro)
- NEK1 (NIMA related kinase 1): Y315 ITKPAAKyGIPLAyk (in vitro); T141 IFLTkDGtVQLGDFG in Pkinase (in vivo and in vitro); S14 LQKIGEGsFGKAILV in Pkinase (in vitro)
- RAD9A (RAD9 checkpoint clamp component A): T355 EPstVPGtPPPKKFR (in vivo and in vitro); S328 VLPsIsLsPGPQPPK (in vivo and in vitro)

Kinase: TLK1 (tousled like kinase 1)
